Curated chemical-gene interactions, Comparative Toxicogenomics Database
Organism: Rattus norvegicus

The compound results in increased activity of protein:
- Cyp1a1 (PMID 39580082)

Compound: Bufexamac (MeSH D002019)
